COX18 (SGD:S000003294)
Organism: Saccharomyces cerevisiae S288C
Type: Gene Ontology causal activity model

Annotated activities:
- COX18 has membrane insertase activity; input COX2 [physical interaction: PMID 17452441]
- COX18 has membrane insertase activity [sequence similarity: PMID 11950926]
- COX18 acts in protein insertion into mitochondrial inner membrane from matrix [genetic interaction: PMID 17922846]
Other statements:
- COX18 (located in mitochondrial inner membrane) [direct assay: PMID 11950926]